ZDB-PUB-190904-2
Organism: Danio rerio
Type: Gene Ontology causal activity model

Steps, upstream to downstream:
1. mRNA 3'-UTR binding, enabled by mir204-1 [direct assay, genetic interaction: PMID 31478836]
   input: nfatc1 [PMID 31478836]
   part of: miRNA-mediated post-transcriptional gene silencing (input nfatc1) [PMID 31478836]
   directly negatively regulates (-) step 2 (nfatc1 activity) [genetic interaction, mutant phenotype: PMID 31478836]

2. activity of nfatc1 [mutant phenotype: PMID 31478836]
   is causally upstream of or within, negative effect (-) lymphangiogenesis [mutant phenotype: PMID 31478836]

Gene products: mir204-1, nfatc1